Enzyme: mandelamide amidase
EC 3.5.1.86
Class: Hydrolases > Acting on carbon-nitrogen bonds, other than peptide bonds > In linear amides
Systematic name: mandelamide hydrolase
Also called: Pseudomonas mandelamide hydrolase

[Reaction]
  (R)-mandelamide + H2O = (R)-mandelate + NH3

[Reactions in KEGG]
  (R)-Mandelamide + H2O <=> (R)-Mandelate + Ammonia (R05783)

[Substrates]
  (R)-mandelamide; H2O

[Products]
  (R)-mandelate; NH3

[Pathways]
  Aminobenzoate degradation (map00627)
  Microbial metabolism in diverse environments (map01120)

[Orthologs]
  mandelamide amidase (mdlY, K18541)

[History]
  EC 3.5.1.86 created 2000

[References]
  Yamamoto K et al. Production of R-(-)-mandelic acid from mandelonitrile by Alcaligenes faecalis ATCC 8750. Appl Environ Microbiol 57:3028-32 (1991) PMID:1660699
